Relations of Homo sapiens PSMF1 in Comparative Toxicogenomics Database, through Pathway Commons
Gene-to-gene relations here were derived automatically, often by joining two papers through a shared chemical. They need not mean that one gene acts on the other.

PSMF1 is affected by 4,4'-sulfonyldiphenol [PMID 31601247]; CD437 [PMID 12958071]; CGP 52608 [PMID 28238834]; FR900359 [PMID 37730182]; aflatoxin B1 [PMID 30157460]; all-trans-retinoic acid [PMID 33167477]; benzo[a]pyrene [PMID 27901495]; bisphenol A [PMID 21786754, 25181051, 29275510, 30903817, 31601247, 33376534 and 1 more]; bortezomib [PMID 20977926]; calcitriol [PMID 16002434]; carbamazepine [PMID 24752500]; cobalt dichloride [PMID 19376846]; diclofenac [PMID 24752500]; dicrotophos [PMID 28302478]; doxorubicin [PMID 29803840]; ivermectin [PMID 32959892]; nickel sulfate [PMID 22714537]; paracetamol [PMID 21420995]; sodium arsenite [PMID 22714537]; temozolomide [PMID 31758290]; thimerosal [PMID 27188386]; valproic acid [PMID 23179753, 29154799].
PSMF1 is in a complex with RORA.